A lipid-related gene of Rattus norvegicus (LIPID MAPS Proteome Database).

Summary: an orphan nuclear receptor that may bind DNA and activate gene transcription [RGD, Feb 2006]
Function: Binds to promoters containing the sequence element 5'- AACGACCGACCTTGAG-3'. Plays a role in the regulation of gene expression in liver and pancreas. May play a role in embryonic development (By similarity)
Similarity: Belongs to the nuclear hormone receptor family. NR5 subfamily
Similarity: Contains 1 nuclear receptor DNA-binding domain
Subcellular Location: Nucleus .
Subunit: Binds DNA as a monomer. Interacts with GRIP1, NCOA2 and NR0B2 (By similarity)
KEGG pathways: Maturity onset diabetes of the young
Reactome pathways: Developmental Biology; Gene Expression; Generic Transcription Pathway; Nuclear Receptor transcription pathway; Regulation of beta-cell development; Regulation of gene expression in early pancreatic precursor cells
GO function: DNA binding (ISS); double-stranded DNA binding (IDA); ligand-activated sequence-specific DNA binding RNA polymerase II transcription factor activity (IDA); lipid binding (IEA); sequence-specific DNA binding (IEA); sequence-specific DNA binding transcription factor activity (ISS); steroid hormone receptor activity (IEA); zinc ion binding (IEA)
GO process: intracellular receptor signaling pathway (IDA); regulation of transcription, DNA-templated (ISS)
GO component: nucleus (IEA)
Domains: Nuclear hormone receptor, ligand-binding; Nuclear hormone receptor, ligand-binding, core; Steroid hormone receptor; Steroidogenic_factor_1; Zinc finger, NHR/GATA-type; Zinc finger, nuclear hormone receptor-type

Name of this entry: Nr5a2, nuclear receptor subfamily 5, group A, member 2 (Rattus norvegicus).